Pathway figure: KRAS pathway and targeted preclinical and clinical agents
Paper: Targeting KRAS in pancreatic cancer: new drugs on the horizon. Sahar F. Bannoura, et al. Cancer Metastasis Rev. ;40(3):819-835. PMC8556325, F1
Possible Homo sapiens genes, matched automatically to the figure's text: EGFR, GRB2, MTOR

Caption: Receptors in the EGFR family upstream of KRAS transmit extracellular signals to activate KRAS. KRAS is activated via GDP to GTP exchange catalyzed by GEFs such as SOS, whereas GAPs catalyze the GTPase activity of KRAS. Downstream signaling pathways include the RAF/MEK/ERK and PI3K/AKT/mTOR pathways, which result in the expression of genes that promote survival, growth, and metastasis. Inhibitors or other targeted agents in the upstream or downstream of KRAS signaling have been depicted. RASGAPs RAS GTPase activating proteins, RASGEFs RAS guanine exchange factors, CRBN cereblon, PROTACs proteolysis targeting chimeras, VHL Von Hippel–Lindau tumor suppressor
